Pathway: S-adenosyl-L-methionine biosynthesis
Organism: Lachnoclostridium phytofermentans (strain ATCC 700394 / DSM 18823 / ISDg) (Clostridium phytofermentans)

Class: Amino-acid biosynthesis

Sub-pathway: S-adenosyl-L-methionine from L-methionine
Step 1 of 1: S-adenosylmethionine synthase, gene metK (Cphy_3874), UniProt A9KL72, EC 2.5.1.6
  L-methionine + ATP + H2O = S-adenosyl-L-methionine + phosphate + diphosphate [RHEA:21080]
  Cofactors: Mg(2+), K(+)
  Location: Cytoplasm
  Evidence for the pathway: by sequence model
